Glycolysis / Gluconeogenesis
Source: KEGG, through Pathway Commons. Organism: Homo sapiens.
Linked maps: Carbon fixation in photosynthetic organisms; Citrate cycle (TCA cycle); Pentose phosphate pathway; Propanoate metabolism; Starch and sucrose metabolism
These relations were computed from reaction records, so a cited paper may support only one of the underlying steps.

Network:
ACSS2 catalyses a step that precedes the step catalysed by ADPGK, ALDH3A2, FBP1, PDHB; ALDH3A1 [PMID 10843999, 11579996, 11946484, 12623130]; DLAT [PMID 2198287, 10843999].
ADH1A catalyses a step that precedes the step catalysed by ADH1B, ADH1C, ADH4, ADH5, ADH6, ADH7 [PMID 2296157, 4436331, 8460164, 9806434, 9823300, 11128434 and 4 more]; AKR1A1 [PMID 1537826, 2296157, 9823300, 12071861, 15987839]; ALDH3A1 [PMID 2296157, 3466164, 6487654, 9823300, 10424772, 11762128 and 4 more]; ALDH3A2 [PMID 2296157, 6487654, 9823300, 11762128, 12071861, 12592711 and 2 more].
ADH1B catalyses a step that precedes the step catalysed by ADH1A, ADH1C, ADH4, ADH5, ADH6, ADH7 [PMID 2296157, 4436331, 8460164, 9806434, 9823300, 11128434 and 4 more]; AKR1A1 [PMID 1537826, 2296157, 9823300, 12071861, 15987839]; ALDH3A1 [PMID 2296157, 3466164, 6487654, 9823300, 10424772, 11762128 and 7 more]; ALDH3A2 [PMID 2296157, 3161078, 6487654, 9823300, 11762128, 12071861 and 4 more].
ADH1C catalyses a step that precedes the step catalysed by ADH1A, ADH4, ADH5, ADH6, ADH7 [PMID 2296157, 4436331, 8460164, 9806434, 9823300, 11128434 and 4 more]; ADH1B [PMID 2296157, 4436331, 8460164, 9806434, 9823300, 11128434 and 6 more]; AKR1A1 [PMID 1537826, 2296157, 9823300, 12071861, 15987839]; ALDH3A1 [PMID 2296157, 3466164, 6487654, 9823300, 10424772, 11762128 and 6 more]; ALDH3A2 [PMID 2296157, 6487654, 9823300, 11762128, 12071861, 12592711 and 2 more].
ADH4 catalyses a step that precedes the step catalysed by ADH1A, ADH1C, ADH5, ADH6, ADH7 [PMID 2296157, 4436331, 8460164, 9806434, 9823300, 11128434 and 4 more]; ADH1B [PMID 2296157, 4436331, 8460164, 9806434, 9823300, 11128434 and 6 more]; AKR1A1 [PMID 1537826, 2296157, 9823300, 12071861, 15987839]; ALDH3A1 [PMID 2296157, 3466164, 6487654, 9823300, 10424772, 11762128 and 6 more]; ALDH3A2 [PMID 2296157, 6487654, 9823300, 11762128, 12071861, 12592711 and 2 more].
ADH5 catalyses a step that precedes the step catalysed by ADH1A, ADH1B, ADH1C, ADH4, ADH6, ADH7 [PMID 2296157, 4436331, 8460164, 9806434, 9823300, 11128434 and 4 more]; AKR1A1 [PMID 1537826, 2296157, 9823300, 12071861, 15987839]; ALDH3A1 [PMID 2296157, 3466164, 6487654, 9823300, 10424772, 11762128 and 4 more]; ALDH3A2 [PMID 2296157, 6487654, 9823300, 11762128, 12071861, 12592711 and 2 more].
ADH6 catalyses a step that precedes the step catalysed by ADH1A, ADH1B, ADH1C, ADH4, ADH5, ADH7 [PMID 2296157, 4436331, 8460164, 9806434, 9823300, 11128434 and 4 more]; AKR1A1 [PMID 1537826, 2296157, 9823300, 12071861, 15987839]; ALDH3A1 [PMID 2296157, 3466164, 6487654, 9823300, 10424772, 11762128 and 4 more]; ALDH3A2 [PMID 2296157, 6487654, 9823300, 11762128, 12071861, 12592711 and 2 more].
ADH7 catalyses a step that precedes the step catalysed by ADH1A, ADH1B, ADH1C, ADH4, ADH5, ADH6 [PMID 2296157, 4436331, 8460164, 9806434, 9823300, 11128434 and 4 more]; AKR1A1 [PMID 1537826, 2296157, 9823300, 12071861, 15987839]; ALDH3A1 [PMID 2296157, 3466164, 6487654, 9823300, 10424772, 11762128 and 4 more]; ALDH3A2 [PMID 2296157, 6487654, 9823300, 11762128, 12071861, 12592711 and 2 more].
ADPGK catalyses a step that precedes the step catalysed by ACSS2, FBP1, GALM, GCK, GPI, HK1, HK2, HK3, HKDC1; G6PC1 [PMID 8211187]; G6PC2 [PMID 14722102]; PGM1 [PMID 2533352, 4829444, 7902568, 22219026, 22492991, 23168256 and 1 more]; PGM2 [PMID 2533352].
AKR1A1 catalyses a step that precedes the step catalysed by ADH1A, ADH1B, ADH1C, ADH4, ADH5, ADH6, ADH7 [PMID 1537826, 2296157, 9823300, 12071861, 15987839]; ALDH3A1, ALDH3A2 [PMID 11003211, 12616643, 14576493, 19382904, 19382905].
ALDH3A1 catalyses a step that precedes the step catalysed by ACSS2 [PMID 6884990, 10843999, 12616643, 12623130, 12810727]; ADH1A, ADH1B, ADH1C, ADH4, ADH5, ADH6, ADH7; AKR1A1 [PMID 5498429, 12009299, 12669231].
ALDH3A2 catalyses a step that precedes the step catalysed by ACSS2 [PMID 10843999, 12616643, 12623130]; ADH1A, ADH1B, ADH1C, ADH4, ADH5, ADH6, ADH7, AKR1A1.
ALDOC catalyses a step that precedes the step catalysed by FBP1 [PMID 4982047, 8387495]; GAPDH [PMID 183598, 2793178, 3170585, 3355497, 4982047, 6696436 and 7 more].
BPGM catalyses a step that precedes the step catalysed by GAPDH [PMID 10714828, 15949708, 17052986].
DLAT catalyses a step that precedes the step catalysed by ACSS2 [PMID 2198287, 10843999]; DLD [PMID 2198287, 2365818, 3718468, 9621512]; DLST, OGDH, OGDHL, PDHB.
DLD catalyses a step that precedes the step catalysed by ACSS2, DLAT, DLST, OGDH, OGDHL, PDHB.
DLST catalyses a step that precedes the step catalysed by ACSS2, DLAT, DLD, OGDH, OGDHL, PDHB.
Each of ENO1, ENO2, ENO3 catalyses a step that precedes the step catalysed by PCK2.
FBP1 catalyses a step that precedes the step catalysed by ADPGK, ALDOC, HK1, HK2, HK3, HKDC1, PFKP.
G6PC1 catalyses a step that precedes the step catalysed by ACSS2, FBP1, GALM, GCK, GPI, HK1, HK2, HK3, HKDC1, PGM1, PGM2; ADPGK [PMID 8211187]; G6PC2 [PMID 8211187, 8384451, 8407995, 9497333, 10078553, 11297555 and 5 more].
G6PC2 catalyses a step that precedes the step catalysed by ACSS2, FBP1, GALM, GCK, GPI, HK1, HK2, HK3, HKDC1, PGM1, PGM2; ADPGK [PMID 14722102]; G6PC1 [PMID 8211187, 8384451, 8407995, 9497333, 10078553, 11297555 and 5 more].
GALM catalyses a step that precedes the step catalysed by ADPGK, G6PC1, G6PC2, GCK, HK1, HK2, HK3, HKDC1.
GAPDH catalyses a step that precedes the step catalysed by ALDOC [PMID 3170585, 4982047, 6765112, 10714828, 12626877]; BPGM [PMID 183598, 2793178, 3170585, 4555506, 5687724, 7144574 and 6 more].
GCK catalyses a step that precedes the step catalysed by ACSS2, ADPGK, FBP1, G6PC1, G6PC2, GALM, GPI, HK1, HK2, HK3, HKDC1; PGM1 [PMID 1871135, 2533352, 4829444, 7150652, 7902568, 8325892 and 8 more]; PGM2 [PMID 2533352, 8325892].
GPI catalyses a step that precedes the step catalysed by ADPGK, G6PC1, G6PC2, GCK, HK1, HK2, HK3, HKDC1; PGM1 [PMID 2241164, 4829444, 7902568, 7989588, 8530082, 11371164 and 4 more]; PGM2 [PMID 2241164, 4829444, 8530082, 19064002].
HK1 catalyses a step that precedes the step catalysed by ACSS2, ADPGK, FBP1, G6PC1, G6PC2, GALM, GCK, HK2, HK3, HKDC1, PFKP; GPI [PMID 2241164, 8530082, 19064002]; PGM1 [PMID 1637300, 1871135, 2533352, 4829444, 7150652, 7902568 and 9 more]; PGM2 [PMID 1637300, 2533352, 4829444].
HK2 catalyses a step that precedes the step catalysed by ACSS2, ADPGK, FBP1, G6PC1, G6PC2, GALM, GCK, HK1, HK3, HKDC1, PFKP; GPI [PMID 2241164, 8530082, 19064002]; PGM1 [PMID 1871135, 2177945, 2533352, 4829444, 7150652, 7902568 and 10 more]; PGM2 [PMID 2177945, 2533352, 4829444, 21177945].
HK3 catalyses a step that precedes the step catalysed by ACSS2, ADPGK, FBP1, G6PC1, G6PC2, GALM, GCK, HK1, HK2, HKDC1, PFKP; GPI [PMID 2241164, 8530082, 19064002]; PGM1 [PMID 1871135, 2533352, 4829444, 7150652, 7902568, 8325892 and 9 more]; PGM2 [PMID 2533352, 4829444, 21072205].
HKDC1 catalyses a step that precedes the step catalysed by ACSS2, ADPGK, FBP1, G6PC1, G6PC2, GALM, GCK, HK1, HK2, HK3, PFKP; GPI [PMID 2241164, 8530082, 19064002]; PGM1 [PMID 1871135, 2533352, 4829444, 7150652, 7902568, 8325892 and 8 more]; PGM2 [PMID 2533352, 4829444].
LDHAL6A catalyses a step that precedes the step catalysed by PCK2, PDHB.
Each of OGDH, OGDHL catalyses a step that precedes the step catalysed by ACSS2, DLAT, DLD, DLST; PDHB [PMID 3298976, 4074362, 7317032].
PCK2 catalyses a step that precedes the step catalysed by ENO1 [PMID 1369209]; ENO2 [PMID 2045099]; ENO3 [PMID 11506403]; PFKP.
PDHB catalyses a step that precedes the step catalysed by ACSS2, DLAT, DLD, DLST, LDHAL6A; OGDH, OGDHL [PMID 3298976, 4074362, 7317032].
PFKP catalyses a step that precedes the step catalysed by ALDOC [PMID 340460, 2115809, 2923620, 2960695, 2996495, 3338458 and 20 more]; PCK2.
Each of PGM1, PGM2 catalyses a step that precedes the step catalysed by ADPGK, GCK, HK1, HK2, HK3, HKDC1; G6PC1 [PMID 2533352, 8211187]; G6PC2 [PMID 2533352, 14722102]; GPI [PMID 2241164, 4829444, 8530082, 19064002].
acetaldehyde is consumed under control of ADH1A, ADH1C, ADH4, ADH5, ADH6, ADH7, AKR1A1; ADH1B [PMID 23220590]; ALDH3A1 [PMID 12616643, 18940187]; ALDH3A2 [PMID 12616643].
coenzyme A is consumed under control of ACSS2, DLAT.
Each of acetyl-CoA, [Dihydrolipoyllysine-residue acetyltransferase] S-acetyldihydrolipoyllysine is consumed under control of DLAT.
acetic acid is consumed under control of ACSS2 [PMID 10843999]; ALDH3A1, ALDH3A2.
beta-D-glucose is consumed under control of ADPGK, GALM, GCK, HK1, HK2, HK3, HKDC1.
3-phospho-D-glyceroyl dihydrogen phosphate is consumed under control of BPGM, GAPDH.
adenosine 5'-monophosphate is consumed under control of ADPGK.
Each of ITP, oxaloacetic acid is consumed under control of PCK2.
beta-D-fructofuranose 6-phosphate is consumed under control of FBP1, PFKP.
dihydroxyacetone phosphate is consumed under control of ALDOC.
ethanol is consumed under control of ADH1A [PMID 9982, 270680, 427099, 1755855, 1985938, 4504607 and 9 more]; ADH1B [PMID 9982, 270680, 427099, 1755855, 1985938, 4504607 and 12 more]; ADH1C [PMID 9982, 270680, 427099, 1755855, 1985938, 4504607 and 11 more]; ADH4 [PMID 9982, 270680, 427099, 1755855, 1985938, 4504607 and 11 more]; ADH5 [PMID 11762128, 12592711, 19038239]; ADH6 [PMID 9982, 270680, 427099, 1755855, 1985938, 4504607 and 7 more]; ADH7 [PMID 9982, 270680, 427099, 1755855, 1985938, 4504607 and 10 more]; AKR1A1 [PMID 11003211, 14576493, 19382904, 19382905].
ADP is consumed under control of ADPGK, G6PC1, G6PC2, GCK, HK1, HK2, HK3, HKDC1.
alpha-D-glucose 6-phosphate is consumed under control of ADPGK, G6PC1, G6PC2, GCK, GPI, HK1, HK2, HK3, HKDC1, PGM1, PGM2.
beta-D-glucose 6-phosphate is consumed under control of ADPGK, GPI.
Each of 2,3-bisphospho-D-glyceric acid, 3-phospho-D-glyceric acid is consumed under control of BPGM.
Each of 2-phospho-D-glyceric acid, phosphoenolpyruvic acid is consumed under control of ENO1, ENO2, ENO3.
alpha-D-glucose is consumed under control of ADPGK [PMID 22219026, 23168256]; G6PC1, G6PC2; GALM [PMID 12753898]; GCK [PMID 1502186, 1545870, 1570017, 1871135, 7150652, 8325892 and 8 more]; HK1 [PMID 1871135, 7150652, 7655856, 8325892, 8786021, 9493266 and 5 more]; HK2, HK3, HKDC1 [PMID 1871135, 7150652, 8325892, 8786021, 9493266, 11780755 and 3 more].
beta-D-fructofuranose 1,6-bisphosphate is consumed under control of ALDOC, FBP1.
alpha-D-glucose 1-phosphate is consumed under control of PGM1, PGM2.
D-glyceraldehyde 3-phosphate is consumed under control of ALDOC, GAPDH.
pyruvic acid is consumed under control of LDHAL6A, PDHB.
(S)-lactic acid is consumed under control of LDHAL6A.
Enzyme N6-(lipoyl)lysine is consumed under control of DLD, DLST, OGDH, OGDHL, PDHB.
Enzyme N6-(dihydrolipoyl)lysine is consumed under control of DLAT, DLD, DLST, OGDH, OGDHL.
Each of thiamine(1+) diphosphate, 2-(1-hydroxyethyl)thiamine diphosphate is consumed under control of PDHB.
acetaldehyde is used to produce acetic acid [PMID 224930, 10631996]; ethanol.
coenzyme A is used to produce Enzyme N6-(dihydrolipoyl)lysine, acetyl-CoA, adenosine 5'-monophosphate.
acetyl-CoA is used to produce [Dihydrolipoyllysine-residue acetyltransferase] S-acetyldihydrolipoyllysine, coenzyme A.
acetic acid is used to produce acetaldehyde, acetyl-CoA, adenosine 5'-monophosphate.
beta-D-glucose is used to produce adenosine 5'-monophosphate, alpha-D-glucose, beta-D-glucose 6-phosphate.
3-phospho-D-glyceroyl dihydrogen phosphate is used to produce 2,3-bisphospho-D-glyceric acid, D-glyceraldehyde 3-phosphate.
adenosine 5'-monophosphate is used to produce beta-D-glucose.
Each of ITP, oxaloacetic acid is used to produce IDP, phosphoenolpyruvic acid.
Each of beta-D-fructofuranose 6-phosphate, dihydroxyacetone phosphate is used to produce beta-D-fructofuranose 1,6-bisphosphate.
ethanol is used to produce acetaldehyde [PMID 9982, 270680, 409715, 427099, 1755855, 1985938 and 20 more].
ADP is used to produce adenosine 5'-monophosphate [PMID 195572, 8843353, 8955160, 9434148, 9676430, 11278936 and 1 more]; alpha-D-glucose 6-phosphate.
alpha-D-glucose 6-phosphate is used to produce ATP, alpha-D-glucose, alpha-D-glucose 1-phosphate, beta-D-glucose 6-phosphate.
beta-D-glucose 6-phosphate is used to produce alpha-D-glucose 6-phosphate, beta-D-glucose.
2,3-bisphospho-D-glyceric acid is used to produce 3-phospho-D-glyceric acid, 3-phospho-D-glyceroyl dihydrogen phosphate.
3-phospho-D-glyceric acid is used to produce 2,3-bisphospho-D-glyceric acid.
2-phospho-D-glyceric acid is used to produce phosphoenolpyruvic acid.
alpha-D-glucose is used to produce adenosine 5'-monophosphate, alpha-D-glucose 6-phosphate, beta-D-glucose.
beta-D-fructofuranose 1,6-bisphosphate is used to produce D-glyceraldehyde 3-phosphate, beta-D-fructofuranose 6-phosphate, dihydroxyacetone phosphate.
alpha-D-glucose 1-phosphate is used to produce alpha-D-glucose 6-phosphate.
D-glyceraldehyde 3-phosphate is used to produce 3-phospho-D-glyceroyl dihydrogen phosphate, beta-D-fructofuranose 1,6-bisphosphate.
pyruvic acid is used to produce (S)-lactic acid, 2-(1-hydroxyethyl)thiamine diphosphate.
(S)-lactic acid is used to produce pyruvic acid.
phosphoenolpyruvic acid is used to produce 2-phospho-D-glyceric acid.
Enzyme N6-(lipoyl)lysine is used to produce Enzyme N6-(dihydrolipoyl)lysine, [Dihydrolipoyllysine-residue acetyltransferase] S-acetyldihydrolipoyllysine, thiamine(1+) diphosphate.
Enzyme N6-(dihydrolipoyl)lysine is used to produce Enzyme N6-(lipoyl)lysine, [Dihydrolipoyllysine-residue acetyltransferase] S-acetyldihydrolipoyllysine, coenzyme A.
[Dihydrolipoyllysine-residue acetyltransferase] S-acetyldihydrolipoyllysine is used to produce Enzyme N6-(dihydrolipoyl)lysine, acetyl-CoA.
thiamine(1+) diphosphate is used to produce 2-(1-hydroxyethyl)thiamine diphosphate.
2-(1-hydroxyethyl)thiamine diphosphate is used to produce [Dihydrolipoyllysine-residue acetyltransferase] S-acetyldihydrolipoyllysine, thiamine(1+) diphosphate.
ACSS2 controls production of acetyl-CoA; adenosine 5'-monophosphate [PMID 10843999, 12623130].
Each of ADH1A, ADH6, ADH7 controls production of acetaldehyde [PMID 9982, 270680, 427099, 1755855, 1985938, 4504607 and 7 more]; ethanol.
ADH1B controls production of acetaldehyde [PMID 9982, 270680, 427099, 1755855, 1985938, 4504607 and 9 more]; ethanol.
Each of ADH1C, ADH4 controls production of acetaldehyde [PMID 9982, 270680, 427099, 1755855, 1985938, 4504607 and 8 more]; ethanol.
ADH5 controls production of acetaldehyde [PMID 11762128, 12592711]; ethanol.
ADPGK controls production of adenosine 5'-monophosphate, alpha-D-glucose, alpha-D-glucose 6-phosphate, beta-D-glucose, beta-D-glucose 6-phosphate.
AKR1A1 controls production of acetaldehyde [PMID 11003211, 14576493, 19382904, 19382905]; ethanol.
ALDH3A1 controls production of acetaldehyde [PMID 5498429]; acetic acid.
ALDH3A2 controls production of acetaldehyde, acetic acid.
ALDOC controls production of D-glyceraldehyde 3-phosphate, beta-D-fructofuranose 1,6-bisphosphate, dihydroxyacetone phosphate.
BPGM controls production of 2,3-bisphospho-D-glyceric acid, 3-phospho-D-glyceric acid, 3-phospho-D-glyceroyl dihydrogen phosphate.
DLAT controls production of Enzyme N6-(dihydrolipoyl)lysine, [Dihydrolipoyllysine-residue acetyltransferase] S-acetyldihydrolipoyllysine, acetyl-CoA, coenzyme A.
Each of DLD, DLST, OGDH, OGDHL controls production of Enzyme N6-(dihydrolipoyl)lysine, Enzyme N6-(lipoyl)lysine.
Each of ENO1, ENO2, ENO3 controls production of 2-phospho-D-glyceric acid, phosphoenolpyruvic acid.
FBP1 controls production of beta-D-fructofuranose 1,6-bisphosphate, beta-D-fructofuranose 6-phosphate.
Each of G6PC1, G6PC2 controls production of adenosine 5'-monophosphate, alpha-D-glucose 6-phosphate; alpha-D-glucose [PMID 7573034, 8211187, 11879177, 12093795, 12965222, 14718531 and 3 more].
GALM controls production of beta-D-glucose [PMID 12753898]; alpha-D-glucose.
GAPDH controls production of 3-phospho-D-glyceroyl dihydrogen phosphate, D-glyceraldehyde 3-phosphate.
Each of GCK, HK1, HK2, HK3, HKDC1 controls production of adenosine 5'-monophosphate, alpha-D-glucose, alpha-D-glucose 6-phosphate, beta-D-glucose 6-phosphate.
GPI controls production of alpha-D-glucose 6-phosphate, beta-D-glucose 6-phosphate.
LDHAL6A controls production of (S)-lactic acid, pyruvic acid.
PCK2 controls production of IDP, phosphoenolpyruvic acid.
PDHB controls production of 2-(1-hydroxyethyl)thiamine diphosphate, [Dihydrolipoyllysine-residue acetyltransferase] S-acetyldihydrolipoyllysine, thiamine(1+) diphosphate.
PFKP controls production of beta-D-fructofuranose 1,6-bisphosphate.
Each of PGM1, PGM2 controls production of alpha-D-glucose 1-phosphate, alpha-D-glucose 6-phosphate.
coenzyme A reacts with [Dihydrolipoyllysine-residue acetyltransferase] S-acetyldihydrolipoyllysine, acetic acid.
acetyl-CoA reacts with Enzyme N6-(dihydrolipoyl)lysine.
beta-D-glucose reacts with ADP.
adenosine 5'-monophosphate reacts with beta-D-glucose 6-phosphate.
ITP reacts with oxaloacetic acid.
Each of dihydroxyacetone phosphate, phosphoric acid reacts with D-glyceraldehyde 3-phosphate.
ADP reacts with alpha-D-glucose, alpha-D-glucose 6-phosphate.
Each of 3-phospho-D-glyceric acid, alpha-D-glucose reacts with phosphoric acid.
pyruvic acid reacts with thiamine(1+) diphosphate.
Enzyme N6-(lipoyl)lysine reacts with 2-(1-hydroxyethyl)thiamine diphosphate.

Genes (39): ACSS2, ADH1A, ADH1B, ADH1C, ADH4, ADH5, ADH6, ADH7, ADPGK, AKR1A1, ALDH3A1, ALDH3A2, ALDOC, BPGM, DLAT, DLD, DLST, ENO1, ENO2, ENO3, FBP1, G6PC1, G6PC2, GALM, GAPDH, GCK, GPI, HK1, HK2, HK3, HKDC1, LDHAL6A, OGDH, OGDHL, PCK2, PDHB, PFKP, PGM1, PGM2
Small molecules (33): (S)-lactic acid; 2,3-bisphospho-D-glyceric acid; 2-(1-hydroxyethyl)thiamine diphosphate; 2-phospho-D-glyceric acid; 3-phospho-D-glyceric acid; 3-phospho-D-glyceroyl dihydrogen phosphate; ADP; ATP; D-glyceraldehyde 3-phosphate; Enzyme N6-(dihydrolipoyl)lysine; Enzyme N6-(lipoyl)lysine; IDP; ITP; [Dihydrolipoyllysine-residue acetyltransferase] S-acetyldihydrolipoyllysine; acetaldehyde; acetic acid; acetyl-CoA; adenosine 5'-monophosphate; alpha-D-glucose; alpha-D-glucose 1-phosphate; alpha-D-glucose 6-phosphate; beta-D-fructofuranose 1,6-bisphosphate; beta-D-fructofuranose 6-phosphate; beta-D-glucose; beta-D-glucose 6-phosphate; coenzyme A; dihydroxyacetone phosphate; ethanol; oxaloacetic acid; phosphoenolpyruvic acid; phosphoric acid; pyruvic acid; thiamine(1+) diphosphate